rhov (ZFIN:ZDB-GENE-031002-10)
Organism: Danio rerio
Type: Gene Ontology causal activity model

Annotated activities:
- rhov acts causally upstream of or within protein localization to adherens junction [mutant phenotype: PMID 20405038]
- rhov acts causally upstream of or within epiboly involved in gastrulation with mouth forming second [mutant phenotype: PMID 20405038]